Organism: Cupriavidus pinatubonensis (strain JMP 134 / LMG 1197) (Cupriavidus necator (strain JMP 134))

Sub-pathway: malonyl-CoA from acetyl-CoA
Step 1 of 1: Acetyl-coenzyme A carboxylase carboxyl transferase subunit alpha, gene accA (Reut_A1124), UniProt Q473D1, EC 2.1.3.15
  N(6)-carboxybiotinyl-L-lysyl-[protein] + acetyl-CoA = N(6)-biotinyl-L-lysyl-[protein] + malonyl-CoA [RHEA:54728]
  Location: Cytoplasm
  Evidence for the pathway: by sequence model

Pathway: malonyl-CoA biosynthesis (lipid metabolism) in Cupriavidus pinatubonensis (strain JMP 134 / LMG 1197) (Cupriavidus necator (strain JMP 134)).
